Relations between molecules in a Homo sapiens pathway from HumanCyc.
These relations were computed from reaction records, so a cited paper may support only one of the underlying steps.

CS catalyses a step that precedes the step catalysed by ACO1 [PMID 106132, 1946430]; ACO2 [PMID 106132, 1052766, 1946331, 6824331, 9630632, 9792662 and 10 more]; DLD [PMID 106132, 1429740, 1542694, 2188967, 2914958, 3174635 and 24 more]; DLST [PMID 106132, 1542694, 2188967, 6824331, 8076640, 9727038 and 12 more]; OGDH [PMID 106132, 1542694, 6824331, 8076640, 9792662, 9809442 and 8 more].
Each of DLD, DLST, OGDH catalyses a step that precedes the step catalysed by SUCLA2 [PMID 1542694, 8076640, 9765290, 9765291, 10727444, 11477096 and 7 more]; SUCLG1 [PMID 1542694, 8076640, 9765290, 9765291, 10727444, 11477096 and 8 more]; SUCLG2 [PMID 1542694, 8076640, 9765290, 9765291, 10727444, 11477096 and 7 more].
FH catalyses a step that precedes the step catalysed by MDH1 [PMID 409634, 6625603, 9933076, 15565635]; MDH2 [PMID 409634, 8200987, 9792106, 9933076, 15565635, 16740313 and 10 more].
Each of IDH3A, IDH3B, IDH3G catalyses a step that precedes the step catalysed by DLD, DLST, OGDH [PMID 1542694, 4336621, 10601238, 11477096, 14555658, 16737955 and 8 more].
Each of SUCLA2, SUCLG2 catalyses a step that precedes the step catalysed by DLD [PMID 1429740, 1542694, 2188967, 2914958, 3174635, 7918575 and 22 more]; DLST [PMID 1542694, 2188967, 8076640, 9727038, 9765290, 9765291 and 12 more]; OGDH [PMID 1542694, 8076640, 9765290, 9765291, 10727444, 11477096 and 8 more]; SDHA, SDHB, SDHC, SDHD [PMID 6945861, 8682198, 9765290, 9765291, 10727444, 13181903 and 16 more].
SUCLG1 catalyses a step that precedes the step catalysed by DLD [PMID 1429740, 1542694, 2188967, 2914958, 3174635, 7918575 and 23 more]; DLST [PMID 1542694, 2188967, 8076640, 9727038, 9765290, 9765291 and 13 more]; OGDH [PMID 1542694, 8076640, 9765290, 9765291, 10727444, 11477096 and 9 more]; SDHA, SDHB, SDHC, SDHD [PMID 6945861, 8682198, 9765290, 9765291, 10727444, 13181903 and 17 more].
D-threo-isocitrate(3-) is consumed under control of IDH3A, IDH3B, IDH3G [PMID 4336621, 10601238, 14555658, 16737955, 17432878, 18806796 and 2 more].
(S)-malate(2-) is consumed under control of MDH1 [PMID 6625603, 9933076, 15565635]; MDH2 [PMID 9792106, 9933076, 15565635, 16740313, 20167786, 35366151 and 2 more].
cis-aconitate(3-) is consumed under control of ACO1 [PMID 2172968]; ACO2 [PMID 9630632].
ubiquinones is consumed under control of SDHA, SDHB, SDHC, SDHD [PMID 6945861].
oxaloacetate(2-) is consumed under control of CS [PMID 106132, 6824331, 9792662, 9809442, 25537779, 28887308 and 1 more]; MDH1 [PMID 2775751, 3052244, 6625603, 15565635, 22971926, 31538237 and 2 more]; MDH2 [PMID 20167786].
2-oxoglutarate(2-) is consumed under control of DLD, OGDH [PMID 1542694, 11477096, 24495017, 25210035, 28435050, 35272141]; DLST [PMID 1542694, 11477096].
citrate(3-) is consumed under control of ACO1 [PMID 1946430, 10419470, 17244191, 17244192]; ACO2 [PMID 1052766, 1946331, 9630632, 10419470, 17244191, 17244192 and 1 more].
fumarate(2-) is consumed under control of FH [PMID 409634, 8200987, 16774737, 17111171, 17111172, 30761759 and 2 more].
succinate(2-) is consumed under control of SDHA, SDHB, SDHC, SDHD [PMID 6945861, 8682198, 14249115, 14946179, 15652751, 15987702 and 8 more].
Each of hydrogenphosphate, succinyl-CoA(5-) is consumed under control of SUCLA2 [PMID 9765290, 9765291, 10727444, 13181903, 15234968, 15877282 and 2 more]; SUCLG1 [PMID 9765290, 9765291, 10727444, 13181903, 15234968, 15877282 and 3 more]; SUCLG2 [PMID 9765290, 9765291, 10727444, 13181903, 15234968, 17668387 and 2 more].
ADP(3-) is consumed under control of SUCLA2, SUCLG1 [PMID 9765290, 9765291, 10727444, 13181903, 15234968, 15877282 and 2 more].
coenzyme A(4-) is consumed under control of DLD [PMID 1429740, 1542694, 2188967, 2365818, 2914958, 3174635 and 16 more]; DLST [PMID 1542694, 2188967, 9727038, 11477096, 11752427, 15946682]; OGDH [PMID 1542694, 8076640, 11477096, 30929736, 33684457].
acetyl-CoA(4-) is consumed under control of CS [PMID 106132, 6824331, 9792662, 9809442, 9933076, 16006620 and 3 more].
D-threo-isocitrate(3-) is used to produce 2-oxoglutarate(2-) [PMID 4336621, 10521434, 11083877, 11278619, 12207025, 14555658 and 9 more].
(S)-malate(2-) is used to produce oxaloacetate(2-) [PMID 9792106, 16740313, 35366151, 36139014, 36420423]; fumarate(2-) [PMID 16774737, 17111171, 17111172].
cis-aconitate(3-) is used to produce D-threo-isocitrate(3-).
ubiquinones is used to produce fumarate(2-), ubiquinol.
oxaloacetate(2-) is used to produce (S)-malate(2-) [PMID 2775751, 3052244, 15565635, 22971926, 31538237, 32916028 and 1 more]; citrate(3-), coenzyme A(4-) [PMID 6824331, 9792662, 9809442, 25537779, 28887308, 34548590].
2-oxoglutarate(2-) is used to produce succinyl-CoA(5-) [PMID 1542694].
citrate(3-) is used to produce cis-aconitate(3-) [PMID 15263083, 16511074].
fumarate(2-) is used to produce (S)-malate(2-) [PMID 8200987, 16774737, 17111171, 17111172, 30761759, 33058874 and 1 more].
succinate(2-) is used to produce ubiquinol [PMID 8682198, 23564345, 23747254, 25564869]; fumarate(2-) [PMID 2843227, 6945861, 8682198, 14249115, 14946179, 15652751 and 9 more]; succinyl-CoA(5-) [PMID 9765291, 10964512, 11756565].
hydrogenphosphate is used to produce coenzyme A(4-), succinate(2-) [PMID 9765290, 9765291, 10727444, 13181903, 15234968, 15877282 and 2 more].
coenzyme A(4-) is used to produce succinyl-CoA(5-) [PMID 1542694, 7592562, 8076640, 9620315, 9765291, 9827430 and 4 more].
acetyl-CoA(4-) is used to produce citrate(3-) [PMID 6824331, 9792662, 9809442, 9933076, 16006620, 25537779 and 2 more]; coenzyme A(4-) [PMID 34392, 676035, 1121274, 1127438, 1339386, 1358203 and 233 more].
succinyl-CoA(5-) is used to produce succinate(2-) [PMID 8751852, 9765290, 9765291, 10727444, 10964512, 11756565 and 7 more]; ATP(4-) [PMID 9765290, 9765291, 10727444, 13181903, 15234968, 15877282 and 1 more]; coenzyme A(4-) [PMID 1939222, 2263504, 7592562, 8076640, 9620315, 9765290 and 12 more].
ACO1 controls production of D-threo-isocitrate(3-) [PMID 1946430, 2172968, 8041788, 16407072, 25550467]; cis-aconitate(3-) [PMID 1946430].
ACO2 controls production of D-threo-isocitrate(3-) [PMID 1052766, 1946331, 9630632, 34354088]; cis-aconitate(3-) [PMID 9630632].
CS controls production of citrate(3-), coenzyme A(4-) [PMID 106132, 6824331, 9792662, 9809442, 9933076, 16006620 and 3 more].
Each of DLD, OGDH controls production of succinyl-CoA(5-) [PMID 1542694, 8076640, 11477096, 30929736, 33684457].
DLST controls production of succinyl-CoA(5-) [PMID 1542694, 11477096].
FH controls production of (S)-malate(2-) [PMID 409634, 8200987, 16774737, 17111171, 17111172, 30761759 and 2 more].
Each of IDH3A, IDH3B, IDH3G controls production of 2-oxoglutarate(2-) [PMID 4336621, 10601238, 14555658, 16737955, 17432878, 18806796 and 2 more].
MDH1 controls production of (S)-malate(2-) [PMID 2775751, 3052244, 6625603, 9933076, 15565635, 22971926 and 3 more]; oxaloacetate(2-) [PMID 6625603].
MDH2 controls production of (S)-malate(2-) [PMID 9933076, 15565635, 20167786]; oxaloacetate(2-) [PMID 9792106, 16740313, 20167786, 35366151, 36139014, 36420423].
Each of SDHA, SDHB, SDHC, SDHD controls production of ubiquinol [PMID 6945861, 8682198, 23564345, 23747254, 25564869]; fumarate(2-) [PMID 6945861, 8682198, 14249115, 14946179, 15652751, 15987702 and 8 more].
SUCLA2 controls production of ATP(4-), succinate(2-) [PMID 9765290, 9765291, 10727444, 13181903, 15234968, 15877282 and 2 more]; coenzyme A(4-) [PMID 9765290, 9765291, 10727444, 13181903, 13783048, 15234968 and 3 more].
SUCLG1 controls production of succinate(2-) [PMID 9765290, 9765291, 10727444, 13181903, 15234968, 15877282 and 3 more]; ATP(4-) [PMID 9765290, 9765291, 10727444, 13181903, 15234968, 15877282 and 2 more]; coenzyme A(4-) [PMID 9765290, 9765291, 10727444, 13181903, 13783048, 15234968 and 4 more].
SUCLG2 controls production of succinate(2-) [PMID 9765290, 9765291, 10727444, 13181903, 15234968, 17668387 and 2 more]; coenzyme A(4-) [PMID 9765290, 9765291, 10727444, 13181903, 13783048, 15234968 and 3 more].
ubiquinones reacts with succinate(2-).
oxaloacetate(2-) reacts with acetyl-CoA(4-) [PMID 6824331, 9792662, 9809442, 25537779, 28887308, 34548590].
2-oxoglutarate(2-) reacts with coenzyme A(4-) [PMID 1542694].
succinate(2-) reacts with coenzyme A(4-) [PMID 9765291].
hydrogenphosphate reacts with succinyl-CoA(5-) [PMID 9765290, 9765291, 10727444, 13181903, 15234968, 15877282 and 2 more].
ADP(3-) reacts with succinyl-CoA(5-) [PMID 9765290, 9765291, 10727444, 13181903, 15234968, 15877282 and 1 more].
Found in complexes with one another: SDHA, SDHB, SDHC, SDHD [PMID 11803021, 14681455, 30030361].
Found in complexes with one another: DLD, DLST, OGDH [PMID 29211711].
Found in complexes with one another: IDH3A, IDH3B, IDH3G [PMID 14555658, 14681455, 28098230, 28139779].
Found in complexes with one another: SUCLA2, SUCLG1 [PMID 14681455, 15234968, 32627745].
Found in complexes with one another: SUCLG1, SUCLG2 [PMID 14681455, 15234968, 32627745].

Genes (19): ACO1, ACO2, CS, DLD, DLST, FH, IDH3A, IDH3B, IDH3G, MDH1, MDH2, OGDH, SDHA, SDHB, SDHC, SDHD, SUCLA2, SUCLG1, SUCLG2
Small molecules (16): (S)-malate(2-); 2-oxoglutarate(2-); ADP(3-); ATP(4-); D-threo-isocitrate(3-); acetyl-CoA(4-); cis-aconitate(3-); citrate(3-); coenzyme A(4-); fumarate(2-); hydrogenphosphate; oxaloacetate(2-); succinate(2-); succinyl-CoA(5-); ubiquinol; ubiquinones

Pathway: TCA cycle